Pathway figure: Folate/RGD‐dual‐functionalized mesoporous silica nanoparticles targeting GABA‐p38 MAPK‐MRTFs/SRF signaling pathway in rheumatoid arthritis
Paper: A folate/RGD‐dual‐functionalized mesoporous silica nanoparticles targeting GABA‐p38 MAPK‐MRTFs/SRF signaling pathway in rheumatoid arthritis. Xinqi Deng, et al. Clin Transl Med. 2021 May;11(5):e408. PMC8103722, F4
Automatic matches of the figure's words to Homo sapiens gene names (unchecked): MAPK1, MAPK3, MAPK11, MAPK12, MAPK13, MAPK14, MAPK8, MAPK9, MAPK10, CRK, AIMP2, GRAP2, AHSA1, POLDIP2, MRTFA, SRF

Caption: The regulatory mechanism of PD@MSN‐FA/RGD in vivo
